# KLF6
Type: protein
Organism: Homo sapiens
Identifier: Q99612
Protein name: Krueppel-like factor 6

Targets:
1. KLF6 up-regulates Adipogenesis (phenotype) (indirect). PMID 15917248
2. KLF6 increases the expression of ATF3 by transcriptional regulation. PMID 18755691
3. KLF6 down-regulates DLK1 by transcriptional regulation (indirect). PMID 15917248
4. KLF6 represses the expression of DLK1 by transcriptional regulation (indirect). PMID 15917248